Pentolinium Tartrate
Homo sapiens, Comparative Toxicogenomics Database, MeSH D010425

Interactions in context:
- Pentolinium Tartrate inhibits the reaction [Epinephrine results in decreased secretion of INS protein] (PMID 1218171)

Effects on cell and tissue processes:
- Pentolinium Tartrate inhibits the reaction [Nicotine results in increased cell population proliferation], in Lung, Cell Line, Tumor (PMID 2573356)
- Pentolinium Tartrate results in decreased chemical synaptic transmission, in Ganglia (PMID 431965)
- Pentolinium Tartrate results in decreased regulation of blood pressure, in Blood Vessels (PMID 431965)
